CcpA regulon
Lactobacillus acidophilus NCFM, RegPrecise 3

Biological process: Carbon catabolism
Effector: HPr, phosphocarrier protein; Fructose-1,6-bisphosphate
Regulator family: LacI
Regulator locus tag: LBA0431
Regulog: CcpA - Lactobacillaceae
Regulator type: Transcription factor
Size: 70 genes in 37 operons
Method: comparative genomics reconstruction; positions are relative to the first gene's start codon

Regulated operons:
Operon ccpA
  Site: CTGTAAACGTTTGCAA at -75 (score 4.4)
  ccpA (LBA0431): Carbon catabolism global transcriptional regulator CcpA, LacI family
Operon spxB
  Sites: GAAAAAGCGGTTTCAT at -110 (score 4.4); AAGATAGCGTTTTGAA at -78 (score 4)
  spxB (LBA1974): Pyruvate oxidase (EC 1.2.3.3)
Operon rbsK-rpiA
  Site: TTGGATGCGTTTTTTT at -61 (score 4.1)
  rbsK (LBA0587): Ribokinase (EC 2.7.1.15)
  rpiA (LBA0588): Ribose 5-phosphate isomerase A (EC 5.3.1.6)
Operon rbsK-rbsD-rbsA-rbsC-rbsB
  Site: TTGAAAGCGATTACAC at -101 (score 4.7)
  rbsK (LBA1485): Ribokinase (EC 2.7.1.15)
  rbsD (LBA1484): Ribose ABC transport system, high affinity permease RbsD (TC 3.A.1.2.1)
  rbsA (LBA1483): Ribose ABC transport system, ATP-binding protein RbsA (TC 3.A.1.2.1)
  rbsC (LBA1482): Ribose ABC transport system, permease protein RbsC (TC 3.A.1.2.1)
  rbsB (LBA1481): Ribose ABC transport system, periplasmic ribose-binding protein RbsB (TC 3.A.1.2.1)
Operon msmE-msmF-msmG
  Site: ATGAAAGCGCTTAAAA at -53 (score 5.1)
  msmE (LBA1442): Multiple sugar ABC transporter, substrate-binding protein
  msmF (LBA1441): Multiple sugar ABC transporter, permease protein 2
  msmG (LBA1440): Multiple sugar ABC transporter, permease protein 1
Operon agl-nplT
  Site: TTGAAAACGGTTTCTT at -49 (score 5)
  agl (LBA1872): Oligo-1,6-glucosidase (EC 3.2.1.10)
  nplT (LBA1871): Neopullulanase (EC 3.2.1.135)
Operon ldh
  Site: ATGAAACCAGTATTAT at -205 (score 3.8)
  ldh (LBA0271): L-lactate dehydrogenase (EC 1.1.1.27)
Operon licT
  Sites: TTTAAAACATTTTCAT at -196 (score 4.3); TTGACACCGCTTTCAA at -163 (score 4.8)
  licT (LBA0724): Beta-glucoside bgl operon transcriptional antiterminator, BglG family
Operon pnuC
  Site: ATAAAAGCGTTTTAAA at -190 (score 4.7)
  pnuC (LBA1653): NrdR-regulated deoxyribonucleotide transporter; Nicotinamide mononucleotide transporter
Operon manL-manM-manN-manO
  Site: ATAAAAGCGGATTCAT at -42 (score 4.5)
  manL (LBA0452): Mannose-specific PTS system, IIAB component (EC 2.7.1.69)
  manM (LBA0455): Mannose-specific PTS system, IIC component (EC 2.7.1.69)
  manN (LBA0456): Mannose-specific PTS system, IID component (EC 2.7.1.69)
  manO (LBA0457): Predicted regulator of the mannose operon, ManO
Operon pmi
  Site: AAGAAAAGGGTTTCAT at -58 (score 4.3)
  pmi (LBA0745): Mannose-6-phosphate isomerase (EC 5.3.1.8)
Operon treR-treA
  Sites: TATAAAGCGTTTTCAT at -169 (score 4.7); TTGAAAGCGATCACAA at -102 (score 4.5)
  treR (LBA1013): Trehalose utilization transcriptional regulator TreR, GntR family
  treA (LBA1014): Trehalose-6-phosphate hydrolase (EC 3.2.1.93)
Operon treP
  Sites: TTGTGATCGCTTTCAA at -96 (score 4.3); ATGAAAACGCTTTATA at -29 (score 4.8)
  treP (LBA1012): Trehalose-specific PTS system, EIIABC component (EC 2.7.1.69)
Operon fruR-fruB-fruA
  Site: GAGAAAGCGAATACAA at -37 (score 4.2)
  fruR (LBA1779): Fructose utilization transcriptional regulator FruR, DeoR family
  fruB (LBA1778): 1-phosphofructokinase (EC 2.7.1.56)
  fruA (LBA1777): Fructose-specific PTS system, IIABC component (EC 2.7.1.69)
Operon bglA
  Site: ATGCAAACGTTTTCAA at -44 (score 4.9)
  bglA (LBA0874): 6-phospho-beta-glucosidase (EC 3.2.1.86)
Operon rafR
  Site: TTTTAAGCGCTTTCAT at -206 (score 5)
  rafR (LBA1443): Raffinose utilization transcriptional regulator RafR, AraC family
Operon licT-bglP-bglH
  Site: ATGAAAGCGTTATCAT at -131 (score 5.1)
  licT (LBA1708): Beta-glucoside bgl operon transcriptional antiterminator, BglG family
  bglP (LBA1707): Beta-glucoside-specific PTS system, IIBCA component (EC 2.7.1.69)
  bglH (LBA1706): 6-phospho-beta-glucosidase (EC 3.2.1.86)
Operon simA
  Site: GTGAAAGCGAATACAT at -100 (score 4.5)
  simA (LBA1689): Maltose-6'-phosphate glucosidase (EC 3.2.1.122)
Operon pfk-pyk
  Site: ATGTAAGTGCTAACAT at -134 (score 4.2)
  pfk (LBA0956): 6-phosphofructokinase (EC 2.7.1.11)
  pyk (LBA0957): Pyruvate kinase (EC 2.7.1.40)
Operon glcT-glclP
  Site: TTGCAATCGCTTACAT at -138 (score 4.7)
  glcT (LBA1479): Beta-glucoside bgl operon antiterminator, BglG family
  glclP (LBA1478): Beta-glucosides PTS, EIIBCA (EC 2.7.1.69)
Operon adhE
  Site: AAGCAAGCGCTTCCAT at -161 (score 4.3)
  adhE (LBA0461): Alcohol dehydrogenase (EC 1.1.1.1); Acetaldehyde dehydrogenase (EC 1.2.1.10)
Operon gabD
  Site: TTGTAAACGCTTTATA at -66 (score 4.7)
  gabD (LBA1632): Succinate-semialdehyde dehydrogenase [NAD] (EC 1.2.1.24); Succinate-semialdehyde dehydrogenase [NADP+] (EC 1.2.1.16)
Operon mapA-pgmB
  Sites: TGTAAACCGCTTTCAA at -74 (score 4.4); ATGAAAGCGTAAACAA at -48 (score 4.6)
  mapA (LBA1870): Maltose phosphorylase (EC 2.4.1.8) / Trehalose phosphorylase (EC 2.4.1.64)
  pgmB (LBA1869): Beta-phosphoglucomutase (EC 5.4.2.6)
Operon pepQ
  Site: TTGCAAACGTTTACAG at -85 (score 4.6)
  pepQ (LBA0430): Xaa-Pro dipeptidase (EC 3.4.13.9)
Operon ptsH-ptsI
  Site: ATGTAAACTGTTACAT at -111 (score 4.4)
  ptsH (LBA0639): Phosphotransferase system, HPr-related protein
  ptsI (LBA0640): Phosphoenolpyruvate-protein kinase, PTS system component (EC 2.7.3.9)
Operon scrB-scrR
  Sites: ATGTAAACGCTTTTAT at -220 (score 4.9); ATGATAACGTATTCAA at -188 (score 4.5); AAGATAACGCTTACAT at -31 (score 4.6)
  scrB (LBA0400): Sucrose-6-phosphate hydrolase (EC 3.2.1.26)
  scrR (LBA0399): Sucrose operon repressor ScrR, LacI family
Operon bglA
  Site: TTGCAACCGATTTCAT at -54 (score 4.6)
  bglA (LBA0225): 6-phospho-beta-glucosidase (EC 3.2.1.86)
Operon ackB
  Site: ATGAAAGCGCTATACT at -72 (score 4.4)
  ackB (LBA1873): Acetate kinase (EC 2.7.2.1)
Operon scrA
  Sites: ATGTAAGCGTTATCTT at -219 (score 4.7); ATAAAAGCGTTTACAT at -30 (score 4.9)
  scrA (LBA0401): Sucrose-specific PTS system, IIABC component (EC 2.7.1.69)
Operon lacL-lacM
  Site: ATAAAAGCGTTTTCAA at -47 (score 5)
  lacL (LBA1467): Beta-galactosidase large subunit (EC 3.2.1.23)
  lacM (LBA1468): Beta-galactosidase small subunit (EC 3.2.1.23)
Operon agl3
  Site: TTGAAAGCGAATACAT at -40 (score 4.8)
  agl3 (LBA1812): Alpha-glucosidase (EC 3.2.1.20)
Operon pgi
  Site: GTGAATGCGCTTATAA at -90 (score 4.3)
  pgi (LBA0752): Glucose-6-phosphate isomerase (EC 5.3.1.9)
Operon galK-galT-galM
  Site: CTGAAAACGATTACAG at -36 (score 4.3)
  galK (LBA1459): Galactokinase (EC 2.7.1.6)
  galT (LBA1458): Galactose-1-phosphate uridylyltransferase (EC 2.7.7.10)
  galM (LBA1457): Aldose 1-epimerase (EC 5.1.3.3)
Operon glgB-glgC-glgD-glgA-glgP-amy1
  Site: AAGTAAGCGCTTTCCG at -55 (score 4.3)
  glgB (LBA0680): 1,4-alpha-glucan (glycogen) branching enzyme, GH-13-type (EC 2.4.1.18)
  glgC (LBA0681): Glucose-1-phosphate adenylyltransferase (EC 2.7.7.27)
  glgD (LBA0682): Glucose-1-phosphate adenylyltransferase (EC 2.7.7.27)
  glgA (LBA0683): Glycogen synthase, ADP-glucose transglucosylase (EC 2.4.1.21)
  glgP (LBA0685): Glycogen phosphorylase (EC 2.4.1.1)
  amy1 (LBA0686): Neopullulanase (EC 3.2.1.135)
Operon dhaK-dhaL-dhaM-glpF2
  Site: TTGTAAGCGATTGCAT at -35 (score 4.7)
  dhaK (LBA1433): Phosphoenolpyruvate-dihydroxyacetone phosphotransferase (EC 2.7.1.121), dihydroxyacetone binding subunit DhaK
  dhaL (LBA1434): Phosphoenolpyruvate-dihydroxyacetone phosphotransferase (EC 2.7.1.121), ADP-binding subunit DhaL
  dhaM (LBA1435): Phosphoenolpyruvate-dihydroxyacetone phosphotransferase (EC 2.7.1.121), subunit DhaM; DHA-specific IIA component
  glpF2 (LBA1436): Glycerol uptake facilitator protein
Operon bglB-LBA0884
  Site: ATGAAAGCGATTACAG at -35 (score 4.8)
  bglB (LBA0885): Beta-glucosidase (EC 3.2.1.21); 6-phospho-beta-glucosidase (EC 3.2.1.86)
  LBA0884: PTS system, IIC component
Operon hcaD
  Site: ATGAAAGAGGTTACAA at -52 (score 4.4)
  hcaD (LBA1401): NADH peroxidase (EC 1.11.1.1)
